MNXR112167: R08650

Reaction: H(+) (MNXM1) + 3-amino-4-hydroxybenzoate (MNXM5513) + phosphate (MNXM9) + 2 H2O (WATER) = L-aspartate 4-semialdehyde (MNXM361) + dihydroxyacetone phosphate (MNXM77)
Mass and charge balanced.

The same reaction in each source database:
- KEGG R08650: L-Aspartate 4-semialdehyde + Glycerone phosphate <=> 3-Amino-4-hydroxybenzoate + Orthophosphate + 2 H2O
- ModelSEED rxn15774 (R08650): Glycerone-phosphate + L-Aspartate4-semialdehyde = 2 H2O + Phosphate + H+ + 3,4-AHBA
